PET117: pathway-derived functional interactions
Reactome functional interaction network. Organism: Homo sapiens.

PET117 is functionally linked, without direction, to [same complex] PET100, PNKD, TACO1.
PET117 is functionally linked, without direction, to [same reaction] CMC1, COA1, COA3, COX14, COX4I1, COX4I2, COX5A, COX6C, MT-CO1, SMIM20, SURF1, TIMM21, TMEM223.